Reaction: GDP + acetyl phosphate = GTP + acetate
Mass and charge balanced.
Compounds:
- GDP (MNXM1103285; chebi:58189), C10H12N5O11P2, charge -3, SMILES NC1=NC2=C(N=CN2[C@@H]2O[C@H](COP(=O)([O-])OP(=O)([O-])[O-])[C@@H](O)[C@H]2O)C(=O)N1
- acetyl phosphate (MNXM280; chebi:22191), C2H3O5P, charge -2, SMILES CC(=O)OP(=O)([O-])[O-]
- GTP (MNXM1103553; chebi:37565), C10H12N5O14P3, charge -4, SMILES NC1=NC2=C(N=CN2[C@@H]2O[C@H](COP(=O)([O-])OP(=O)([O-])OP(=O)([O-])[O-])[C@@H](O)[C@H]2O)C(=O)N1
- acetate (MNXM26; chebi:30089), C2H3O2, charge -1, SMILES CC(=O)[O-]

The same reaction in each source database:
- SABIO-RK: Acetate + GTP = GDP + Acetyl phosphate

Names: acetate kinase
EC numbers: 2.7.2.1 (acetate kinase)
Source identifiers: SABIO-RK 7317
MetaNetX MNXR133365
